S100A9: pathway-derived functional interactions
Reactome functional interaction network. Organism: Homo sapiens.

S100A9 acts on [activation, same complex, shared input] IRAK1.
S100A9 acts on [activation] CHUK, IKBKB, IKBKG, SNAP23.
S100A9 is acted on by [expression control] RAD21, RARA, RARB, RARG, STAT3.
S100A9 is functionally linked, without direction, to [same complex, same reaction, shared input] CYBA, CYBB, NCF1, NCF2, NCF4, RAC2.
S100A9 is functionally linked, without direction, to [same complex, shared input] BTK, IRAK2, IRAK4, LY96, MYD88, TIRAP, TLR4, TRAF6.
S100A9 is functionally linked, without direction, to [same complex] S100A8.
S100A9 is inhibited by (-) [inhibition] IRAK3, SIGIRR, SOCS1.